A drug group

## Class
* Antibacterial
* DG01551  Macrolide antibiotic
* DG01876  16-Membered ring macrolide antibiotic

This drug group is Rosaramicin.
KEGG drug group DG01513

## Members
* D05757  Rosaramicin (USAN/INN)
* D05758  Rosaramicin butyrate (USAN)
* D05760  Rosaramicin sodium phosphate (USAN)
* D05759  Rosaramicin propionate (USAN)
* D05761  Rosaramicin stearate (USAN)
